ruminococcin A biosynthetic gene cluster from [Ruminococcus] gnavus E1 (MIBiG BGC0000545)

Organism: [Ruminococcus] gnavus E1 (NCBI taxon 935582)
Biosynthetic class: ribosomal, RiPP (RiPP type Lanthipeptide)
Locus: AJ276653.2
Annotation: completeness unknown, quality questionable.

Compounds
ruminococcin A: bioactivity: antibacterial

Genes, in cluster order
CAC60272.1 (98 aa, + strand): hypothetical protein
rumR2 (CAC60273.1; 116 aa, - strand): RumR2 protein
rumH (CAC60274.1; 98 aa, - strand): RumH protein
rumG (CAC60275.1; 254 aa, - strand): RumG protein
rumE (CAC60276.1; 222 aa, - strand): RumE protein
rumF (CAB93668.2; 254 aa, - strand): RumF protein. predicted role: transport
rumR (CAB93669.1; 233 aa, + strand): RumR protein. predicted role: regulatory
rumK (CAB93670.1; 459 aa, + strand): RumK protein. predicted role: regulatory
rumA1 (CAB93671.1; 47 aa, + strand): pre-RumA. predicted role: biosynthetic, additional; domains L_biotic_A, leader_d
rumA2 (CAB93672.1; 47 aa, + strand): pre-RumA. predicted role: biosynthetic, additional; domains L_biotic_A, leader_d
rumA3 (CAB93673.1; 47 aa, + strand): pre-RumA. predicted role: biosynthetic, additional; domains L_biotic_A, leader_d
rumM (CAB93674.2; 914 aa, + strand): RumM protein. predicted role: biosynthetic; domains DUF4135, LANC_like
rumT (CAC60277.1; 688 aa, + strand): RumT protein. predicted role: transport; domains Peptidase_C39
CAC60278.1 (226 aa, + strand): hypothetical protein

References: PMID 11741840